benzophenone
Rodentia, Comparative Toxicogenomics Database, MeSH C047723

Interactions in context:
- benzophenone binds to and results in increased activity of NR1I2 protein (PMID 16054614)
